# Transposase InsD for insertion element IS2 on F plasmid (insD7, UniProt P0CF59)

Organism: Escherichia coli K-12

## Function
Involved in the transposition of the insertion sequence IS2.

## Reactions it takes part in
Qin prophage; putative transposase => Transposase InsD for insertion element IS2 on F plasmid